Regulation of the SUMOylation System in Gene Expression
Regulation of the SUMOylation System in Gene Expression. Bin Liu, et al. Curr Opin Cell Biol. ;20(3):288-293. PMC2495007, Figure 2

Inflammatory stimuli such as TNFα and LPS activates the kinase IKKα, which then translocates into the nucleus where it binds to PIAS1 and then phosphorylates PIAS1 on Ser90 residue. The IKKα-mediated PIAS1 phosphorylation is dependent on the SUMO E3 ligase activity of PIAS1, suggesting the possible sumoylation (Su?) of PIAS1 and/or IKKα during this process. Phosphorylated PIAS1 disassociates from IKKα, and is then recruited to the promoters of PIAS1-responsive genes for transcriptional repression.

Automatic matches of the figure's words to Homo sapiens gene names (unchecked): CHUK, TNF, IRF6, PIAS1
